probable transcriptional regulator (PA4288)

Organism: Pseudomonas aeruginosa PAO1
Location: Cytoplasmic
General function: regulation of transcription, DNA-templated
Specific function: DNA binding, sequence-specific DNA binding, sequence-specific DNA binding transcription factor activity

Gene Ontology
Function: DNA binding; sequence-specific DNA binding; sequence-specific DNA binding transcription factor activity
Process: regulation of transcription, DNA-templated